PFA5, Pfa5p (Saccharomyces cerevisiae S288c)

Lipid-related gene in the LIPID MAPS Proteome Database (LMP006857). Gene ID 852070. UniProt Q03289.

Synonyms: -
EC Number: 2.3.1.225
Catalytic Activity: Palmitoyl-CoA + [protein]-L-cysteine = [protein]-S-palmitoyl-L-cysteine + CoA.
Ptm: Autopalmitoylated.
Similarity: Belongs to the DHHC palmitoyltransferase family. PFA5 subfamily
Similarity: Belongs to the DHHC palmitoyltransferase family. PFA5 subfamily. {ECO:0000305}.
Similarity: Contains 1 DHHC-type zinc finger
Similarity: Contains 1 DHHC-type zinc finger. {ECO:0000255 PROSITE-ProRule:PRU00067}.
Subcellular Location: Membrane; Multi-pass membrane protein.
GO function: palmitoyltransferase activity (IDA); protein-cysteine S-palmitoyltransferase activity (IEA); zinc ion binding (IEA)
GO process: protein palmitoylation (IDA)
GO component: integral component of membrane (IEA); plasma membrane (IDA)
Domains: Zinc finger, DHHC-type, palmitoyltransferase